Pathway: L-lysine biosynthesis via DAP pathway
Organism: Photorhabdus laumondii subsp. laumondii (strain DSM 15139 / CIP 105565 / TT01) (Photorhabdus luminescens subsp. laumondii)

Class: Amino-acid biosynthesis

Sub-pathway: (S)-tetrahydrodipicolinate from L-aspartate
Step 4 of 4: 4-hydroxy-tetrahydrodipicolinate reductase, gene dapB (plu0602), UniProt Q7N8W3, EC 1.17.1.8
  (S)-2,3,4,5-tetrahydrodipicolinate + NAD(+) + H2O = (2S,4S)-4-hydroxy-2,3,4,5-tetrahydrodipicolinate + NADH + H(+) [RHEA:35323]
  (S)-2,3,4,5-tetrahydrodipicolinate + NADP(+) + H2O = (2S,4S)-4-hydroxy-2,3,4,5-tetrahydrodipicolinate + NADPH + H(+) [RHEA:35331]
  Location: Cytoplasm
  Evidence for the pathway: by sequence model

Sub-pathway: LL-2,6-diaminopimelate from (S)-tetrahydrodipicolinate (succinylase route)
Step 1 of 3: 2,3,4,5-tetrahydropyridine-2,6-dicarboxylate N-succinyltransferase, gene dapD (plu0669), UniProt Q7N8Q0, EC 2.3.1.117
  (S)-2,3,4,5-tetrahydrodipicolinate + succinyl-CoA + H2O = (S)-2-succinylamino-6-oxoheptanedioate + CoA [RHEA:17325]
  Location: Cytoplasm
  Evidence for the pathway: by sequence model
Step 2 of 3: Acetylornithine/succinyldiaminopimelate aminotransferase, gene argD (plu0394), UniProt Q7N9E5, EC 2.6.1.11, 2.6.1.17
  N(2)-acetyl-L-ornithine + 2-oxoglutarate = N-acetyl-L-glutamate 5-semialdehyde + L-glutamate [RHEA:18049]
  N-succinyl-(2S,6S)-2,6-diaminopimelate + 2-oxoglutarate = (S)-2-succinylamino-6-oxoheptanedioate + L-glutamate [RHEA:11960]
  Cofactors: pyridoxal 5'-phosphate
  Location: Cytoplasm
  Evidence for the pathway: by sequence model
Step 3 of 3: Succinyl-diaminopimelate desuccinylase, gene dapE (plu2722), UniProt Q7N3J4, EC 3.5.1.18
  N-succinyl-(2S,6S)-2,6-diaminopimelate + H2O = (2S,6S)-2,6-diaminopimelate + succinate [RHEA:22608]
  Cofactors: Zn(2+), Co(2+)
  Function: Catalyzes the hydrolysis of N-succinyl-L,L-diaminopimelic acid (SDAP), forming succinate and LL-2,6-diaminopimelate (DAP), an intermediate involved in the bacterial biosynthesis of lysine and meso-diaminopimelic acid, an essential component of bacterial cell walls.
  Evidence for the pathway: by sequence model

Sub-pathway: DL-2,6-diaminopimelate from LL-2,6-diaminopimelate
Step 1 of 1: Diaminopimelate epimerase, gene dapF (plu4640), UniProt Q7MYN5, EC 5.1.1.7
  (2S,6S)-2,6-diaminopimelate = meso-2,6-diaminopimelate [RHEA:15393]
  Location: Cytoplasm
  Evidence for the pathway: by sequence model
